Reaction: acetyl-CoA (MNXM1104266) + propanoyl-CoA (MNXM1364266) = 2-methyl-3-oxobutanoyl-CoA (MNXM1104585) + CoA (MNXM727276)
Mass and charge balanced.
Compounds:
- acetyl-CoA (MNXM1104266; chebi:57288), C23H34N7O17P3S, charge -4, SMILES CC(=O)SCCNC(=O)CCNC(=O)[C@H](O)C(C)(C)COP(=O)([O-])OP(=O)([O-])OC[C@H]1O[C@@H](N2C=NC3=C2N=CN=C3N)[C@H](O)[C@@H]1OP(=O)([O-])[O-]
- propanoyl-CoA (MNXM1364266; chebi:57392), C24H36N7O17P3S, charge -4, SMILES CCC(=O)SCCNC(=O)CCNC(=O)[C@H](O)C(C)(C)COP(=O)([O-])OP(=O)([O-])OC[C@H]1O[C@@H](N2C=NC3=C2N=CN=C3N)[C@H](O)[C@@H]1OP(=O)([O-])[O-]
- 2-methyl-3-oxobutanoyl-CoA (MNXM1104585; chebi:57335), C26H38N7O18P3S, charge -4, SMILES CC(=O)C(C)C(=O)SCCNC(=O)CCNC(=O)[C@H](O)C(C)(C)COP(=O)([O-])OP(=O)([O-])OC[C@H]1O[C@@H](N2C=NC3=C2N=CN=C3N)[C@H](O)[C@@H]1OP(=O)([O-])[O-]
- CoA (MNXM727276; chebi:57287), C21H32N7O16P3S, charge -4, SMILES CC(C)(COP(=O)([O-])OP(=O)([O-])OC[C@H]1O[C@@H](N2C=NC3=C2N=CN=C3N)[C@H](O)[C@@H]1OP(=O)([O-])[O-])[C@@H](O)C(=O)NCCC(=O)NCCS

The same reaction in each source database:
- BiGG: Acetyl-CoA + Propanoyl-CoA = Coenzyme A + 2-Methyl-3-acetoacetyl-CoA
- KEGG: Propanoyl-CoA + Acetyl-CoA <=> CoA + 2-Methylacetoacetyl-CoA
- MetaCyc: propanoyl-CoA + acetyl-CoA <=> 2-methylacetoacetyl-CoA + coenzyme A
- Rhea: propanoyl-CoA + acetyl-CoA = 2-methyl-3-oxobutanoyl-CoA + CoA
- SABIO-RK: Acetyl-CoA + Propanoyl-CoA = Coenzyme A + 2-Methylacetoacetyl-CoA
- ModelSEED: Acetyl-CoA + Propionyl-CoA = CoA + 2-Methylacetoacetyl-CoA
- ModelSEED: CoA + 2-Methylacetoacetyl-CoA = Acetyl-CoA + Propionyl-CoA
- VMH: Coenzyme A + 2-methylacetoacetyl-CoA(4-) => Acetyl-CoA + Propanoyl-CoA
- VMH: Coenzyme A + 2-methylacetoacetyl-CoA(4-) => Propanoyl-CoA + Acetyl-CoA

Names: Acetyl-CoA C-acyltransferase; 2-Methylacetyl-CoA thiolase; acetyl-CoA:propanoyl-CoA 2-C-acetyltransferase; 2-methylacetoacetyl-CoA thiolase; Acetyl_CoA_C_acyltransferase; Propanoyl-CoA:acetyl-CoA C-acyltransferase; R00927; acetyl-CoA C-acyltransferase (2-Methyl-3-acetoacetyl-CoA); METHYLACETOACETYLCOATHIOL-RXN.m; rxn453_x; acetyl-CoA C-acyltransferase; acetyl-CoA C-acetyltransferase
EC numbers: 2.3.1.16 (acetyl-CoA C-acyltransferase); 2.3.1.9 (acetyl-CoA C-acetyltransferase)
Source identifiers: BiGG ACACT10m, BiGG MACCOAT, KEGG R00927, MetaCyc METHYLACETOACETYLCOATHIOL-RXN, Rhea 30719, SABIO-RK 1247, ModelSEED rxn00676, ModelSEED rxn20197, ModelSEED rxn33120, VMH ACACT10m, VMH MACCOAT
MetaNetX MNXR190496
